ZNF839 (zinc finger protein 839)
Signalling relations curated in SPIKE. Organism: Homo sapiens.

Interacts with: YWHAE (Y2H) [PMID 20936779]; YWHAZ (Y2H) [PMID 20936779]